Disease: Turnpenny-Fry syndrome
KEGG disease H02611
Category: Congenital malformation

Turnpenny-Fry syndrome (TPFS) is an extremely rare disease characterized by intellectual disability, developmental delay, facial dysmorphism, and skeletal abnormalities. It has been reported that mutations in PCGF2 cause this syndrome. PCGF2 plays a role in embryogenesis, cell proliferation, histone modification, and chromatin remodeling via polycomb repressive complex 1 (PRC1).

Genes
PCGF2 (polycomb group ring finger 2)

Networks
Epigenetic regulation by Polycomb complexes (nt06523)

Classification
Human diseases in ICD-11 classification > 20 Developmental anomalies > LD90  Conditions with disorders of intellectual development as a relevant clinical feature
Pathway-based classification of diseases > Cellular process > nt06523  Epigenetic regulation by Polycomb complexes

Cross-references
ICD-11: LD90.Y
OMIM: 618371

References
Turnpenny PD et al. Missense Mutations of the Pro65 Residue of PCGF2 Cause a Recognizable Syndrome Associated with Craniofacial, Neurological, Cardiovascular, and Skeletal  Features. Am J Hum Genet 103:786-793 (2018) doi:10.1016/j.ajhg.2018.09.012
Ercoskun P et al. A new case of Turnpenny-Fry syndrome. Am J Med Genet A 188:688-691 (2022) doi:10.1002/ajmg.a.62560
